Caption: Assembly of 3-, 4- and 5-gene carotenoid biosynthetic pathways. (A) The E. coli host genes idi and dxs encode enzymes necessary for the production of IPP and DMAPP. IPP and DMAPP are converted to geranyl pyrophosphate (GPP) and farnesyl pyrophosphate (FPP) by further E. coli enzymes. The products of the crtE, crtB, crtI, crtY and crtZ genes from P. ananas convert FPP via geranylgeranyl pyrophosphate (GGPP) and phytoene to the coloured carotenoids lycopene (red), β-carotene (yellow–orange) and zeaxanthin (yellow). (B) Assembly of the three-gene lycopene, four-gene β-carotene and five-gene zeaxanthin biosynthetic pathways by SIRA. The diagrams show the arrangement of att sites used on each fragment for ordered assembly of genes into pSIRA1. The photographs show cell pellets from one correctly assembled construct (coloured) and one incorrectly assembled construct (white) for each pathway. The percentages of transformant colonies that were coloured or white are shown below each pellet. Cell pellets from 4- and 5-gene assemblies had similar colours, but restriction analysis confirmed that plasmids from these reactions all had the expected 4- and 5-gene structures.
Paper: Rapid metabolic pathway assembly and modification using serine integrase site-specific recombination. Sean D. Colloms, et al. Nucleic Acids Res. 2014 Feb;42(4):e23-e23. PMC3936721, F2
Pathway figure: Assembly of 3-, 4- and 5-gene carotenoid biosynthetic pathways
